CCN2 in regulation of LRP5/6 dependent Wnt signaling
Development of Normal and Cleft Palate: A Central Role for Connective Tissue Growth Factor (CTGF)/CCN2. Joseph T. Tarr, et al. J Dev Biol. 2018 Sep;6(3):18. PMC6162467, F4

The role of CCN2 in regulation of LRP5/6 dependent Wnt signaling. Wnt5a signals through Fz to induce CCN2 transcription via the non-canonical Wnt pathway. Once secreted into the extracellular environment, CCN2 then inhibits other Wnt signaling to reduce canonical Wnt signaling. Absence of either Wnt5a or CCN2 results in possible over activation of canonical Wnt signaling.

Possible Homo sapiens genes, matched automatically to the figure's text: WNT5A, CCN2, CTNNB1
Possible Mus musculus genes, matched automatically to the figure's text: Wnt5a, Ccn2, Ctnnb1
